MYH2: pathway-derived functional interactions
Reactome functional interaction network. Organism: Homo sapiens.

MYH2 is acted on by [activation] RHOA.
MYH2 is acted on by [catalysis] NFATC1, NFATC2, NFATC3, NFATC4.
MYH2 is functionally linked, without direction, to [same complex, shared input] ACTA1, ACTA2, ACTB, ACTBL2, ACTC1, ACTG1, ACTG2, ACTR1A, ACTR1B, ACTR2, ACTR3, ARPC1A, ARPC1B, ARPC2, ARPC3, ARPC4, ARPC5, FN1, ITGA4, ITGB1.
MYH2 is functionally linked, without direction, to [shared input] CD247, CD3G, FCGR1A, FCGR2A, FCGR3A, IGHG1, IGHG2, IGHG3, IGHG4, IGHV, IGHV1-2, IGHV1-46, IGHV1-69, IGHV2-5, IGHV2-70, IGHV3-11, IGHV3-13, IGHV3-23, IGHV3-30, IGHV3-33, IGHV3-48, IGHV3-53, IGHV3-7, IGHV3-9, IGHV4-34, IGHV4-39, IGHV4-59, IGHV7-81, IGKC, IGKV1-12, IGKV1-16, IGKV1-17, IGKV1-33, IGKV1-39, IGKV1-5, IGKV1D-12, IGKV1D-16, IGKV2-29, IGKV2-30, IGKV2D-28, IGKV2D-30, IGKV2D-40, IGKV3-11, IGKV3-15, IGKV3-20, IGKV3D-20, IGKV4-1, IGKV5-2, IGLC1, IGLC2, IGLC3, IGLC6, IGLC7, IGLV, IGLV1-40, IGLV1-44, IGLV1-47, IGLV1-51, IGLV2-11, IGLV2-14, IGLV2-23, IGLV2-8, IGLV3-1, IGLV3-19, IGLV3-21, IGLV3-25, IGLV3-27, IGLV6-57, IGLV7-43, ROCK1, V1-11, V1-13, V1-16, V1-20, V1-3, V1-5, V1-7, V1-9, V2-11, V2-15, V2-17, V2-19, V2-8, V3-2, V3-3, V3-4, V4-1, V4-2, V4-6, V5-1, V5-4, V5-6.